Zinc import ATP-binding protein ZnuC (znuC, b1858, UniProt P0A9X1)

Organism: Escherichia coli K-12 MG1655
EC: 7.2.2.20
Location: Cell inner membrane; Peripheral membrane protein
General function: Involved in nucleotide binding
Specific function: Part of the ABC transporter complex ZnuABC involved in zinc import. Responsible for energy coupling to the transport system

Pathways
Collection of Reactions without pathways (PW001891)

Metabolites
Adenosine triphosphate; ADP; Hydrogen ion; Phosphate; Water; Zinc

Gene Ontology
Component: cell part; membrane; plasma membrane
Function: adenyl nucleotide binding; adenyl ribonucleotide binding; ATP binding; ATPase activity; binding; catalytic activity; cation transmembrane transporter activity; di-, tri-valent inorganic cation transmembrane transporter activity; hydrolase activity; hydrolase activity, acting on acid anhydrides; hydrolase activity, acting on acid anhydrides, in phosphorus-containing anhydrides; inorganic cation transmembrane transporter activity; ion transmembrane transporter activity; nucleoside binding; nucleoside-triphosphatase activity; nucleotide binding; purine nucleoside binding; pyrophosphatase activity; substrate-specific transmembrane transporter activity; transmembrane transporter activity; transporter activity; zinc ion transmembrane transporter activity; zinc transporting ATPase activity
Process: cation transport; establishment of localization; ion transport; metal ion transport; transition metal ion transport; transport; zinc ion transport

References
PMID 9278503, PMID 16738553, PMID 9097040, PMID 9680209, PMID 16159766